# tauropine:NAD+ oxidoreductase (taurine-forming)
KEGG reaction R01683

Equation
Tauropine + NAD+ + H2O <=> Taurine + Pyruvate + NADH + H+

Compounds
* H2O (C00001, H2O)
* NAD+ (C00003, C21H28N7O14P2)
* NADH (C00004, C21H29N7O14P2)
* Pyruvate (C00022, C3H4O3)
* H+ (C00080, H)
* Taurine (C00245, C2H7NO3S)
* Tauropine (C01616, C5H11NO5S)

Substrate-product pairs
* NAD+ / NADH (RC00001)
* Taurine / Tauropine (RC00217)
* Pyruvate / Tauropine (RC00581)

Enzymes
* tauropine dehydrogenase (EC 1.5.1.23)

Cross-references
* RHEA: 12583
